# PRPF4
Organism: Homo sapiens
Modification: phosphorylation
Protein name: U4/U6 small nuclear ribonucleoprotein Prp4

Substrates and sites (the sources may list a subunit or partner of the modifying enzyme):
- ELK1: Thr417 [PhosphoSite, Sparser, phosphoELM; PMID 10799319]